PTPLAD1: innate immunity interactions
Curated in InnateDB. Organism: Homo sapiens.

BMI1 physically associates with PTPLAD1 (physical association). coimmunoprecipitation, epithelial cell, prostate gland, PMID 24457600